sum (ZFIN:ZDB-GENE-070117-2411)
Organism: Danio rerio
Type: Gene Ontology causal activity model

Annotated activities:
- ZDB-GENE-070117-2411 acts causally upstream of or within pigmentation [PMID 9007256]